Relations of Homo sapiens FYN in PhosphoSitePlus, through Pathway Commons

FYN changes the state of BCR [PMID 1374684, 1381348, 2466336, 2833705, 7543144, 7624799 and 160 more]; CBL [PMID 7537740, 8649859, 8995358, 9200440, 9525940, 9590251 and 38 more]; CHN2 [PMID 1708307, 8125934, 8316840, 8903320, 9115251, 9398617 and 15 more]; CRMP1 [PMID 12372285, 14685275, 17607942, 19901323, 20506281, 21437283 and 4 more]; FCGR2A [PMID 1372004, 1374684, 1381348, 2466336, 2833705, 7517665 and 139 more]; JUP [PMID 9628900, 14517306, 15872086, 18180459, 20190765, 21437283 and 1 more]; MAPK14 [PMID 9393975, 10744763, 12110590, 14724572, 15686620, 15735648 and 1 more]; PLCG2 [PMID 1374684, 1381348, 1708307, 2466336, 2833705, 7517665 and 173 more]; PTPN11 [PMID 7523381, 8041791, 11684012, 12531430, 12721296, 12923167 and 35 more]; STAT3 [PMID 8626374, 9153303, 9305919, 9344858, 9355737, 9484840 and 420 more].
FYN controls phosphorylation of ABL1 [PMID 8441409, 11847100, 12522270, 12644574, 15592455, 16076903 and 59 more]; ADD2 [PMID 16765915, 20007894, 20090780, 21552520]; AGAP2 [PMID 16841086, 18469807, 26001218]; APP [PMID 18083107, 18089558, 18180459, 19534553, 19602287, 19901323 and 15 more]; ARHGAP33 [PMID 16777849]; BCR [PMID 8112292, 8622703, 8955135, 9178913, 9407116, 9747873 and 31 more]; BSG [PMID 32291412]; CAV1 [PMID 8632005, 11075810, 11805080, 12135605, 12529448, 12921535 and 56 more]; CBL [PMID 9525940, 9890970, 9988765, 10829062, 11994282, 11997497 and 31 more]; CD226 [PMID 10591186, 12847109, 15684041, 18088087, 19690332, 32265229]; CD300LB [PMID 16920917, 17928527]; CD300LF [PMID 17202342, 32152116]; CD3E [PMID 12522270, 15144186, 15570572, 15592455, 15659558, 16094384 and 13 more]; CD5 [PMID 11298344, 11751967, 12522270, 15144186, 15659558, 16493040 and 5 more]; CHN2 [PMID 17560670]; CLIC5 [PMID 10930415]; CRMP1 [PMID 19901323, 20506281, 21437283, 21552520, 22461510, 24349301 and 1 more]; CTTN [PMID 9748248, 12522270, 12601080, 15056655, 15561106, 15570572 and 76 more]; DCBLD2 [PMID 15951569, 17016520, 17389395, 17646646, 18180459, 18578522 and 19 more]; DLG4 [PMID 18721130, 22709448, 24981431]; ERBB2 [PMID 15695410, 16785428, 17016520, 17030621, 17237269, 18180459 and 24 more]; FCGR2A [PMID 1372004, 7521687, 7535819, 8132624, 8258691, 8327512 and 14 more]; FCGR2B [PMID 8756631, 10704309]; FLOT1 [PMID 19258392, 22461510, 25814448, 25884760]; FLOT2 [PMID 18180459, 19258392, 25159151, 25814448, 36470425].
FYN controls phosphorylation of FUS [PMID 26403203, 37071594]; FYB1 [PMID 7504057, 9207119, 9671755, 10497204, 10570256, 15570572 and 25 more]; GRB10 [PMID 10871840]; GRIN2A [PMID 10195142, 10846184, 19834457, 20448061, 33037073, 34252035]; H3-3A [PMID 10464286, 12789343, 12805238, 12912980, 14583461, 14722118 and 8 more]; H3-3B [PMID 10464286, 12789343, 12805238, 12912980, 14583461, 14722118 and 8 more]; IFITM3 [PMID 18578522, 21253578, 23055554, 24627473, 25159151, 26354436 and 2 more]; IKBKG [PMID 23131831]; ITCH [PMID 16387660, 17053785]; ITPR1 [PMID 8633244, 14761954, 18056410]; JUP [PMID 14517306, 18180459, 20190765, 21437283, 25814448]; MAP2 [PMID 15536091, 16145685]; MAPK14 [PMID 9393975, 10744763, 14724572, 15686620, 15735648, 24863062]; MAPT [PMID 14999081, 15356202, 16115884, 17562708, 18070606, 19542604 and 4 more]; NFE2L2 [PMID 21097520, 32295843]; NMT1 [PMID 11594778]; NOX4 [PMID 27525436]; PAG1 [PMID 10790433, 16464493, 16493040, 16497976, 16946300, 17360941 and 23 more]; PBK [PMID 27016416, 37016377]; PECAM1 [PMID 9298995, 9312087, 9624175, 10704309, 10858437, 11254359 and 24 more]; PGD [PMID 30824700]; PLCG2 [PMID 1708307, 8657103, 11507089, 11606584, 12181444, 12780340 and 28 more]; PLEKHG1 [PMID 35031323]; PLXNA1 [PMID 18180459, 25884760, 29091353]; PLXNA2 [PMID 20190765, 25884760, 29091353].
FYN controls phosphorylation of PPP2CA [PMID 1325671, 10978272, 12921784, 16286244, 16387841, 17303700 and 40 more]; PRC1 [PMID 20190765, 21403953, 21447384, 21712546, 22461510, 25159151 and 2 more]; PRKAA2 [PMID 27626315]; PRKACA [PMID 30274258]; PROM1 [PMID 19296573, 23312004, 24882578, 26029999, 27251275, 32201384]; PTGS2 [PMID 24970799]; PTPN11 [PMID 8041791, 11684012, 12531430, 12721296, 15710330, 16250012 and 33 more]; PTPRJ [PMID 22898603, 24583284, 25159151]; PTPRT [PMID 19816407]; PXN [PMID 7493940, 10753828, 11369622, 12482769, 12590707, 15316024 and 96 more]; RPS6KA3 [PMID 12601080, 16946300, 17785202, 18156174, 19276368, 19362540 and 6 more]; RTN4 [PMID 16979591]; SCN5A [PMID 15831816, 34373326]; SCN9A [PMID 29790812]; SIGLEC10 [PMID 11733002, 12163025, 24927040]; SKAP1 [PMID 11909961, 12171928, 16461356]; SLAMF1 [PMID 11806999, 15315965, 18083107, 20090780, 21253578, 21394647 and 4 more]; SNCA [PMID 11078745, 11162638, 11744621, 11821392, 12096713, 12893833 and 3 more]; STAM2 [PMID 15144186, 15570572, 15592455, 15951569, 16946300, 17016520 and 24 more]; STAT3 [PMID 8626374, 9153303, 9305919, 9344858, 9484840, 9724754 and 409 more]; TGFB1I1 [PMID 10838081, 11856738, 21983960, 23322602, 25159151, 25884760 and 1 more]; TIGIT [PMID 23154388].
FYN has its phosphorylation controlled by AXL [PMID 1985196, 9425276, 11983687, 12921535, 15316024, 15489898 and 86 more]; CSK [PMID 1533589, 1696179, 1699196, 1985196, 2415973, 7477410 and 29 more]; PDGFRB [PMID 1696179, 2415973, 7477410, 7730365, 9425276, 9742401 and 9 more]; PRKACA [PMID 17192257, 18088087, 18669648, 18691976, 19369195, 20068231 and 19 more].
FYN has its state changed by AXL [PMID 1374684, 1381348, 1985196, 2466336, 2833705, 7543144 and 209 more]; PDGFRB [PMID 1374684, 1381348, 1696179, 2415973, 2466336, 2833705 and 132 more].